Curated chemical-gene interactions, Comparative Toxicogenomics Database
Organism: Gallus gallus

Effects on cell and tissue processes:
- [Thiram affects carbohydrate metabolic process] which results in decreased abundance of the compound, in Heart (PMID 36288636)

Compound: 6-deoxyglucose (MeSH C037904)
